Curated chemical-gene interactions, Comparative Toxicogenomics Database
Organism: Cavia porcellus

Interactions in context:
- the compound inhibits the reaction [Tetrachlorodibenzodioxin binds to AHR protein] (PMID 22001777)
- the compound inhibits the reaction [Tetrachlorodibenzodioxin results in increased activity of [AHR protein binds to ARNT protein]] (PMID 22001777)

Compound: harmol (MeSH C001326)
